betanidin 5-O-glucosyltransferase
KEGG ortholog K15774
EC: 2.4.1.-

Reactions catalysed:
* Betanidin + UDP-glucose <=> Betanin + UDP (R08822)

Pathways:
* Betalain biosynthesis (map00965)
* Metabolic pathways (map01100)
* Biosynthesis of secondary metabolites (map01110)

Modules:
* Betacyanin biosynthesis, L-tyrosine => amaranthin (M00961)

Cross-references:
* CAZy: GT1

References:
* Vogt T et al. Cloning and expression of a cDNA encoding betanidin 5-O-glucosyltransferase, a betanidin- and flavonoid-specific enzyme with high homology to inducible glucosyltransferases from the Solanaceae. Plant J 19:509-19 (1999) doi:10.1046/j.1365-313X.1999.00540.x
